MNXR120799: reaction in the MetaNetX namespace

Reaction: CO2 (MNXM13) + a phenolphthiodiolenone A (MNXM166817) = a phenolcarboxyphthiodiolenone (MNXM166815)
Not balanced or not checked.
Compounds:
- CO2 (MNXM13; chebi:16526), CO2, charge 0, SMILES O=C=O
- a phenolphthiodiolenone A (MNXM166817; metacycM:Phenolphthiodiolenone-A), C31H52O4*, charge 0, SMILES CCC(=O)/C(C)=C/CCC[C@@H](O)C[C@H](O)CCCCCCCCCCCCC[*]C1=CC=C(O)C=C1
- a phenolcarboxyphthiodiolenone (MNXM166815; metacycM:Phenolcarboxyphthiodiolenones), C32H51O6*, charge -1, SMILES C/C(=C\CCC[C@@H](O)C[C@H](O)CCCCCCCCCCCCC[*]C1=CC=C(O)C=C1)C(=O)C(C)C(=O)[O-]
EC numbers: 4.1.1.M4

The same reaction in each source database:
- MetaCyc RXN-17270: a phenolcarboxyphthiodiolenone + H+ => a phenolphthiodiolenone A + CO2
- ModelSEED rxn47515: H+ + Phenolcarboxyphthiodiolenones = CO2 + Phenolphthiodiolenone-A
